Phenelzine
Type: chemical
Organism: Homo sapiens
Identifier: CHEBI:8060

Targets:
1. Phenelzine (chemical) down-regulates the activity of MAOA by chemical inhibition. PMID 18426226
2. Phenelzine (chemical) down-regulates the activity of MAOB by chemical inhibition. PMID 18426226
3. Phenelzine (chemical) down-regulates the activity of SLC6A2 by chemical inhibition. PMID 9537821
4. Phenelzine (chemical) down-regulates the activity of SLC6A3 by chemical inhibition. PMID 9537821
5. Phenelzine (chemical) down-regulates the activity of SLC6A4 by chemical inhibition. PMID 9537821